Pathway figure: Regulation of Immune Responses by Prostaglandin E2
Paper: Regulation of Immune Responses by Prostaglandin E2. Pawel Kalinski. J Immunol. ;188(1):21-28. PMC3249979, Figure 1
Candidate Homo sapiens genes, from OCR of the figure and alias matching: PIK3R5, PIK3R6, GSK3B, CREB5, GSK3A, CREB3L2, CREB3L1, PRKACA, MAPK3, MAPK1, GPR162, PRKACG, CREB3L3, ATF1, PTGER4, PTGER1, PRKAR1A, PIK3CA, PTGER3, PRKACB, PIK3R3, CREB3L4, PRKAR1B, CREB3, PIK3R4, CREB1, CREM, PIK3CD, PIK3CG, AKT1, ATF2, PIK3CB, PRKAR2B, PRKAR2A

Caption: PGE2synthesis is initiated by the (glucocorticosteroids sensitive) phospholipase A2-driven release of arachidonic acid (AA) from cell membranes. AA becomes the substrate for COX1 (constitutive activity) and COX2 (inducible) that convert AA to prostaglandin H2 (process that can be suppressed by NSAIDs), which is then converted to biologically-active PGE2 by PGE synthases. PGE2 signals via four known receptors (EP1-EP4), with the cAMP/PKA/CREB signaling pathway responsible for major suppressive and regulatory functions of PGE2. Local PGE2 degradation is regulated by 15-PGDH. Dark-green arrows: Currently-applied inhibitory drugs; Light green arrows: Potential targets for prospective drugs; (+) activating (−) inhibitory.
